2-Methylbutyrate (cpd19585) in ModelSEED biochemistry

formula C5H9O2, charge -1, mass 102.0; SMILES CCC(C)C(=O)[O-]; InChIKey WLAMNBDJUVNPJU-UHFFFAOYSA-M

Synonyms: 2-Methylbutyric acid; 2-methylbutanoate; 2-methylbutanoic acid; 2-methylbutyric acid; CPD-7076; alpha-methylbutyrate

KEGG C18319; MetaCyc CPD-7076; ChEBI 48946

Formed in:
- 3MOP => CO2 + 2-Methylbutyrate (rxn24432)
- H+ + epoxypseudoisoeugenol-2-methylbutyrate => 2-Methylbutyrate + pseudoisoeugenol (rxn25505)
- H2O + 2-Methylbutyryl-CoA => CoA + H+ + 2-Methylbutyrate (rxn42485)
Consumed in:
- ATP + CoA + 2-Methylbutyrate <=> PPi + AMP + 2-Methylbutyryl-CoA (rxn48520)
- ATP + 2-Methylbutyrate <=> ADP + 2-methylbutanoyl phosphate (rxn57023)